N-terminal L-cysteinyl-[protein]-C-terminal glycyl cholesterol ester + hexadecanoyl-CoA = N-terminal N-hexadecanoyl-L-cysteinyl-[protein]-C-terminal glycyl cholesterol ester + CoA + H(+)
Rhea reaction RHEA:59580

Left side:
- N-terminal L-cysteinyl-[protein]-C-terminal glycyl cholesterol ester: GENERIC:15388; reactive part N-terminal L-cysteine residue (CHEBI:65250); reactive part C-terminal glycine 3beta-cholesterol ester residue (CHEBI:143135)
- hexadecanoyl-CoA [palmitoyl-CoA(4−)]: CHEBI:57379; formula C37H62N7O17P3S, charge -4; SMILES CCCCCCCCCCCCCCCC(=O)SCCNC(=O)CCNC(=O)[C@H](O)C(C)(C)COP(=O)([O-])OP(=O)([O-])OC[C@H]1O[C@@H](n2cnc3c(N)ncnc32)[C@H](O)[C@@H]1OP(=O)([O-])[O-]
Right side:
- N-terminal N-hexadecanoyl-L-cysteinyl-[protein]-C-terminal glycyl cholesterol ester: GENERIC:15389; reactive part C-terminal glycine 3beta-cholesterol ester residue (CHEBI:143135); reactive part an N-hexadecanoyl-L-cysteine residue (CHEBI:143147)
- CoA [coenzyme A(4−)]: CHEBI:57287; formula C21H32N7O16P3S, charge -4; SMILES CC(C)(COP(=O)([O-])OP(=O)([O-])OC[C@H]1O[C@@H](n2cnc3c(N)ncnc32)[C@H](O)[C@@H]1OP(=O)([O-])[O-])[C@@H](O)C(=O)NCCC(=O)NCCS
- H(+) [hydron]: CHEBI:15378; formula H, charge 1; SMILES [H+]
Reaction SMILES (left to right): *C(=O)[C@@H]([NH3+])CS.*NCC(=O)O[C@H]1CC[C@@]2(C)/C(=C\C[C@@]3([H])[C@]4([H])CC[C@]([H])([C@H](C)CCCC(C)C)[C@@]4(C)CC[C@@]32[H])C1.CCCCCCCCCCCCCCCC(=O)SCCNC(=O)CCNC(=O)[C@H](O)C(C)(C)COP(=O)([O-])OP(=O)([O-])OC[C@H]1O[C@@H](N2C=NC3=C2N=CN=C3N)[C@H](O)[C@@H]1OP(=O)([O-])[O-]>>*NCC(=O)O[C@H]1CC[C@@]2(C)/C(=C\C[C@@]3([H])[C@]4([H])CC[C@]([H])([C@H](C)CCCC(C)C)[C@@]4(C)CC[C@@]32[H])C1.*C(=O)[C@H](CS)NC(=O)CCCCCCCCCCCCCCC.CC(C)(COP(=O)([O-])OP(=O)([O-])OC[C@H]1O[C@@H](N2C=NC3=C2N=CN=C3N)[C@H](O)[C@@H]1OP(=O)([O-])[O-])[C@@H](O)C(=O)NCCC(=O)NCCS.[H+]
Status: approved, chemically balanced.
Specific form of: N-terminal L-cysteinyl-[protein] + hexadecanoyl-CoA = N-terminal N-hexadecanoyl-L-cysteinyl-[protein] + CoA + H(+) (RHEA:59528)

Enzymes curated in Swiss-Prot (3 proteins, 3 organisms):
- Homo sapiens (Human): HHAT, Protein-cysteine N-palmitoyltransferase HHAT (Q5VTY9; physiological direction left-to-right; experimental; PMID:34112694, PMID:34890564, PMID:18534984)
- Drosophila melanogaster (Fruit fly): rasp, Protein-cysteine N-palmitoyltransferase Rasp (Q9VZU2; physiological direction left-to-right; by similarity)
- Mus musculus (Mouse): Hhat, Protein-cysteine N-palmitoyltransferase HHAT (Q8BMT9; physiological direction left-to-right; curator inference; PMID:15075292)

Literature: PMID:18534984, PMID:20585641, PMID:22391306, PMID:11111088
